androsterone 3-glucosiduronic acid (Homo sapiens): relations recorded in Recon X
These relations were computed from reaction records, so a cited paper may support only one of the underlying steps.

androsterone 3-glucosiduronic acid is produced from UDP-alpha-D-glucuronate(3-) [PMID 9295054, 11300766, 14643063, 15117964]; androsterone [PMID 9295054, 11300766, 14643063, 15117964].